RBP5 (Homo sapiens): relations recorded in Comparative Toxicogenomics Database
This database curates links between chemicals and genes. Its gene-to-gene pairs are inferred by rule, often only because both genes are linked to the same chemical, so the cited papers may not show a direct effect.

RBP5 is affected by 2-palmitoylglycerol [PMID 37199045]; CGP 52608 [PMID 28238834]; Lactic Acid [PMID 30851411]; N-Nitrosopyrrolidine [PMID 32234424]; O-methyleugenol [PMID 32234424]; aflatoxin B1 [PMID 20106945, 22100608, 27153756]; aristolochic acid A [PMID 33212167]; benzo[a]pyrene [PMID 20106945, 22316170, 32234424]; bisphenol A [PMID 30903817]; copper(II) sulfate [PMID 19549813]; cyclosporin A [PMID 20106945, 27989131]; fragrance [PMID 24768652]; methylisothiazolinone [PMID 31629900]; paracetamol [PMID 29067470]; perfluorononanoic acid [PMID 32588087]; silicon dioxide [PMID 25895662]; urethane [PMID 28818685]; valproic acid [PMID 29154799].
RBP5 is in a complex with RORA.